Curated chemical-gene interactions, Comparative Toxicogenomics Database
Organism: Rattus norvegicus

The compound results in increased expression of protein:
- Cyp1a2, Cyp2b1, Cyp2e1, Fos, Gstp1 (PMID 10696772)

Interactions in context:
- CYP3A23-3A1 protein results in increased metabolism of the compound (PMID 2017752)

Compound: pentachlorobenzene (MeSH C003060)
